MFAP3L
Organism: Homo sapiens
Protein name: Microfibrillar-associated protein 3-like

Receptors in cell-cell communication lists:
1. CEACAM1 (Cell adhesion molecule CEACAM1): listed by Cellinker (via LIANA), NicheNet v2
2. MPZL2 (Myelin protein zero-like protein 2): listed by Cellinker (via LIANA), NicheNet v2